Protein: ERV2
Species: Saccharomyces cerevisiae S288C
Database: Gene Ontology annotations (SGD)
Regulator gene: S000006241, flavin-linked sulfhydryl oxidase

Targets (1):
- PDI1 (S000000548), protein disulfide isomerase PDI1: target of flavin-dependent sulfhydryl oxidase activity, direct assay, during or as part of regulation of protein folding in endoplasmic reticulum, PMID 11584268
